Reaction: H2O + 2-Aminobenzoyl-LLRSSKQ-N-(2,4-dinitrophenyl)ethylenediamine <-> SSKQ-N-(2,4-dinitrophenyl)ethylenediamine + 2-Aminobenzoyl-LLR (SABIO-RK)

Homo sapiens: Serine endopeptidases (EC 3.4.21), KLK6 (Q92876). Source: Substrate specificity of human kallikrein 6: salt and glycosaminoglycan activation effects (PMID 16321973).
  2-Aminobenzoyl-LLRSSKQ-N-(2,4-dinitrophenyl)ethylenediamine + H2O => SSKQ-N-(2,4-dinitrophenyl)ethylenediamine + 2-Aminobenzoyl-LLR; recombinant; pH 7.5, 37 °C; kcat/Km(2-Aminobenzoyl-LLRSSKQ-N-(2,4-dinitrophenyl)ethylenediamine) 1.437e+06 M^-1 s^-1, concentration(2-Aminobenzoyl-LLRSSKQ-N-(2,4-dinitrophenyl)ethylenediamine) 1e-07 to 1e-05 M, kcat 12.5 s^-1, concentration(unknown compound) 7.5e-09 to 1.5e-08 M, Km(2-Aminobenzoyl-LLRSSKQ-N-(2,4-dinitrophenyl)ethylenediamine) 8.7e-06 M
  2-Aminobenzoyl-LLRSSKQ-N-(2,4-dinitrophenyl)ethylenediamine + H2O => 2-Aminobenzoyl-LLR + SSKQ-N-(2,4-dinitrophenyl)ethylenediamine; recombinant; pH 9, 37 °C; concentration(unknown compound) 7.5e-09 to 1.5e-08 M, Km(2-Aminobenzoyl-LLRSSKQ-N-(2,4-dinitrophenyl)ethylenediamine) 1.83e-05 M, kcat 2.3 s^-1, concentration(2-Aminobenzoyl-LLRSSKQ-N-(2,4-dinitrophenyl)ethylenediamine) 1e-07 to 1e-05 M, kcat/Km(2-Aminobenzoyl-LLRSSKQ-N-(2,4-dinitrophenyl)ethylenediamine) 1.26e+05 M^-1 s^-1